sodium arsenite (part 14 of 66)
Homo sapiens, Comparative Toxicogenomics Database, MeSH C017947

- [sodium arsenite results in increased abundance of Arsenic] which results in decreased expression of CD99 mRNA (PMID 39836092)
- [[sodium arsenite results in increased abundance of Arsenic] co-treated with [manganese chloride results in increased abundance of Manganese]] results in decreased expression of CD99L2 mRNA (PMID 39836092)
- [sodium arsenite results in increased abundance of Arsenic] which results in decreased expression of CD99L2 mRNA (PMID 39836092)
- [[sodium arsenite results in increased abundance of Arsenic] co-treated with [manganese chloride results in increased abundance of Manganese]] results in increased expression of CDADC1 mRNA (PMID 39836092)
- [sodium arsenite results in increased abundance of Arsenic] which results in decreased expression of CDC16 mRNA (PMID 39836092)
- pifithrin inhibits the reaction [sodium arsenite results in decreased expression of CDC25A mRNA] (PMID 26148435)
- sodium arsenite inhibits the reaction [Estradiol results in increased expression of CDC25A mRNA] (PMID 28880708)
- [[sodium arsenite results in increased abundance of Arsenic] co-treated with [manganese chloride results in increased abundance of Manganese]] results in increased expression of CDC25A mRNA (PMID 39836092)
- [sodium arsenite results in increased abundance of Arsenic] which results in increased expression of CDC25A mRNA (PMID 39836092)
- [[sodium arsenite results in increased abundance of Arsenic] co-treated with [manganese chloride results in increased abundance of Manganese]] results in decreased expression of CDC25B mRNA (PMID 39836092)
- [sodium arsenite results in increased abundance of Arsenic] which results in decreased expression of CDC25B mRNA (PMID 39836092)
- [sodium arsenite results in increased abundance of Arsenic] which results in decreased expression of CDC42BPB mRNA (PMID 39836092)
- [sodium arsenite results in increased abundance of Arsenic] which results in increased expression of CDC42EP2 mRNA (PMID 39836092)
- [[sodium arsenite results in increased abundance of Arsenic] co-treated with [manganese chloride results in increased abundance of Manganese]] results in decreased expression of CDC42EP3 mRNA (PMID 39836092)
- [sodium arsenite results in increased abundance of Arsenic] which results in decreased expression of CDC42EP3 mRNA (PMID 39836092)
- [[sodium arsenite results in increased abundance of Arsenic] co-treated with [manganese chloride results in increased abundance of Manganese]] results in decreased expression of CDC45 mRNA (PMID 39836092)
- [sodium arsenite results in increased abundance of Arsenic] which results in decreased expression of CDC45 mRNA (PMID 39836092)
- CDC73 protein affects the reaction [sodium arsenite results in increased expression of and results in increased stability of TP53 mRNA] (PMID 37350228)
- FMR1 protein affects the reaction [sodium arsenite affects the localization of CDC73 protein] (PMID 37350228)
- sodium arsenite inhibits the reaction [CDC73 protein binds to TP53 mRNA] (PMID 37350228)
- sodium arsenite results in increased expression of and affects the localization of CDC73 protein (PMID 37350228)
- [[sodium arsenite results in increased abundance of Arsenic] co-treated with [manganese chloride results in increased abundance of Manganese]] results in decreased expression of CDCA2 mRNA (PMID 39836092)
- [sodium arsenite results in increased abundance of Arsenic] which results in decreased expression of CDCA2 mRNA (PMID 39836092)
- [sodium arsenite results in increased abundance of Arsenic] which results in increased expression of CDCA7 mRNA (PMID 39836092)
- [[sodium arsenite results in increased abundance of Arsenic] co-treated with [manganese chloride results in increased abundance of Manganese]] results in decreased expression of CDCP1 mRNA (PMID 39836092)
- [sodium arsenite results in increased abundance of Arsenic] which results in decreased expression of CDCP1 mRNA (PMID 39836092)
- [sodium arsenite results in increased abundance of Arsenic] which results in increased expression of CDCP2 mRNA (PMID 39836092)
- 2,2',4,4'-tetrabromodiphenyl ether promotes the reaction [[sodium arsenite results in increased abundance of Arsenic] which results in decreased expression of CDH1 mRNA] (PMID 39922519)
- 2-(4-morpholinyl)-8-phenyl-4H-1-benzopyran-4-one inhibits the reaction [CXCL8 protein promotes the reaction [[sodium arsenite results in increased abundance of Arsenic] which results in decreased expression of CDH1 protein]] (PMID 33396024)
- 2-(4-morpholinyl)-8-phenyl-4H-1-benzopyran-4-one inhibits the reaction [[sodium arsenite results in increased abundance of Arsenic] which results in decreased expression of CDH1 mRNA] (PMID 33396024, 39818140)
- 2-(4-morpholinyl)-8-phenyl-4H-1-benzopyran-4-one inhibits the reaction [[sodium arsenite results in increased abundance of Arsenic] which results in decreased expression of CDH1 protein] (PMID 33396024, 39818140)
- 4,6-dimorpholino-N-(4-nitrophenyl)-1,3,5-triazin-2-amine promotes the reaction [sodium arsenite results in decreased expression of CDH1 protein] (PMID 38977090)
- acetovanillone inhibits the reaction [sodium arsenite results in decreased expression of CDH1 protein] (PMID 39201564)
- CXCL8 protein promotes the reaction [[sodium arsenite results in increased abundance of Arsenic] which results in decreased expression of CDH1 mRNA] (PMID 33396024)
- CXCL8 protein promotes the reaction [[sodium arsenite results in increased abundance of Arsenic] which results in decreased expression of CDH1 protein] (PMID 33396024)
- Decitabine inhibits the reaction [sodium arsenite results in decreased expression of CDH1 mRNA] (PMID 30191986)
- Deoxyglucose inhibits the reaction [4,6-dimorpholino-N-(4-nitrophenyl)-1,3,5-triazin-2-amine promotes the reaction [sodium arsenite results in decreased expression of CDH1 protein]] (PMID 38977090)
- Deoxyglucose inhibits the reaction [roxadustat promotes the reaction [sodium arsenite results in decreased expression of CDH1 protein]] (PMID 38977090)
- Deoxyglucose inhibits the reaction [sodium arsenite results in decreased expression of CDH1 protein] (PMID 38977090)
- epigallocatechin gallate inhibits the reaction [sodium arsenite results in decreased expression of CDH1 protein] (PMID 38146662)
- ERBB2 protein promotes the reaction [[sodium arsenite results in increased abundance of Arsenic] which results in decreased expression of CDH1 mRNA] (PMID 33396024)
- ERBB2 protein promotes the reaction [[sodium arsenite results in increased abundance of Arsenic] which results in decreased expression of CDH1 protein] (PMID 33396024)
- GATA3 protein inhibits the reaction [sodium arsenite results in increased expression of CDH1 mRNA] (PMID 37269932)
- [Genistein co-treated with Lapatinib] promotes the reaction [[sodium arsenite results in increased abundance of Arsenic] which results in decreased expression of CDH1 protein] (PMID 33396024)
- Genistein inhibits the reaction [ERBB2 protein promotes the reaction [[sodium arsenite results in increased abundance of Arsenic] which results in decreased expression of CDH1 protein]] (PMID 33396024)
- Genistein inhibits the reaction [[sodium arsenite results in increased abundance of Arsenic] which results in decreased expression of CDH1 mRNA] (PMID 33396024)
- Genistein inhibits the reaction [[sodium arsenite results in increased abundance of Arsenic] which results in decreased expression of CDH1 protein] (PMID 33396024)
- IL6 protein affects the reaction [[sodium arsenite results in increased abundance of arsenite] which results in decreased expression of CDH1 protein] (PMID 24004609)
- Lapatinib inhibits the reaction [CXCL8 protein promotes the reaction [[sodium arsenite results in increased abundance of Arsenic] which results in decreased expression of CDH1 mRNA]] (PMID 33396024)
- Lapatinib inhibits the reaction [CXCL8 protein promotes the reaction [[sodium arsenite results in increased abundance of Arsenic] which results in decreased expression of CDH1 protein]] (PMID 33396024)
- Lapatinib inhibits the reaction [sodium arsenite results in decreased expression of CDH1 protein] (PMID 32890875)
- Lapatinib inhibits the reaction [[sodium arsenite results in increased abundance of Arsenic] which results in decreased expression of CDH1 mRNA] (PMID 33396024)
- Lapatinib inhibits the reaction [[sodium arsenite results in increased abundance of Arsenic] which results in decreased expression of CDH1 protein] (PMID 33396024)
- LRP6 mRNA alternative form promotes the reaction [sodium arsenite results in decreased expression of CDH1 protein] (PMID 29216394)
- LY 290042 inhibits the reaction [CXCL8 protein promotes the reaction [[sodium arsenite results in increased abundance of Arsenic] which results in decreased expression of CDH1 mRNA]] (PMID 33396024)
- LY 290042 inhibits the reaction [CXCL8 protein promotes the reaction [[sodium arsenite results in increased abundance of Arsenic] which results in decreased expression of CDH1 protein]] (PMID 33396024)
- Matrines inhibits the reaction [sodium arsenite results in decreased expression of CDH1 protein] (PMID 39201564)
- MIR191 mRNA promotes the reaction [sodium arsenite results in decreased expression of CDH1 protein] (PMID 29277653)
- MIR21 mRNA promotes the reaction [STAT3 protein promotes the reaction [sodium arsenite results in decreased expression of CDH1 protein]] (PMID 26101800)
- MIR455 mRNA inhibits the reaction [sodium arsenite results in decreased expression of CDH1 protein] (PMID 29216394)
- pyrazolanthrone inhibits the reaction [[sodium arsenite results in increased abundance of Arsenic] which results in decreased expression of CDH1 protein] (PMID 33396024)
- reparixin inhibits the reaction [[sodium arsenite results in increased abundance of Arsenic] which results in decreased expression of CDH1 protein] (PMID 33396024)
- roxadustat promotes the reaction [sodium arsenite results in decreased expression of CDH1 protein] (PMID 38977090)
- SB 203580 inhibits the reaction [[sodium arsenite results in increased abundance of Arsenic] which results in decreased expression of CDH1 mRNA] (PMID 33396024)
- SB 203580 inhibits the reaction [[sodium arsenite results in increased abundance of Arsenic] which results in decreased expression of CDH1 protein] (PMID 33396024)
- Sirolimus inhibits the reaction [sodium arsenite results in decreased expression of CDH1 protein] (PMID 28888487)
- SNAI1 protein affects the reaction [sodium arsenite results in decreased expression of CDH1 protein] (PMID 28888487)
- SNAI1 protein affects the reaction [[sodium arsenite results in increased abundance of Arsenic] which results in decreased expression of CDH1 mRNA] (PMID 33396024)
- SNAI1 protein affects the reaction [[sodium arsenite results in increased abundance of Arsenic] which results in decreased expression of CDH1 protein] (PMID 33396024)
- [sodium arsenite results in increased abundance of Arsenic] promotes the reaction [2,2',4,4'-tetrabromodiphenyl ether results in decreased expression of CDH1 mRNA] (PMID 39922519)
- [sodium arsenite results in increased abundance of Arsenic] which results in decreased expression of CDH1 mRNA (PMID 33396024, 39818140, 39922519)
- [sodium arsenite results in increased abundance of Arsenic] which results in decreased expression of CDH1 protein (PMID 32645460, 33396024, 39818140)
- [sodium arsenite results in increased abundance of arsenite] which results in decreased expression of CDH1 protein (PMID 24004609)
- SQSTM1 protein affects the reaction [sodium arsenite results in decreased expression of CDH1 protein] (PMID 28888487)
- STAT3 protein promotes the reaction [sodium arsenite results in decreased expression of CDH1 protein] (PMID 26101800)
- stattic inhibits the reaction [CXCL8 protein promotes the reaction [[sodium arsenite results in increased abundance of Arsenic] which results in decreased expression of CDH1 mRNA]] (PMID 33396024)
- stattic inhibits the reaction [[sodium arsenite results in increased abundance of Arsenic] which results in decreased expression of CDH1 mRNA] (PMID 33396024)
- stattic inhibits the reaction [[sodium arsenite results in increased abundance of Arsenic] which results in decreased expression of CDH1 protein] (PMID 33396024)
- U 0126 inhibits the reaction [CXCL8 protein promotes the reaction [[sodium arsenite results in increased abundance of Arsenic] which results in decreased expression of CDH1 mRNA]] (PMID 33396024)
- U 0126 inhibits the reaction [CXCL8 protein promotes the reaction [[sodium arsenite results in increased abundance of Arsenic] which results in decreased expression of CDH1 protein]] (PMID 33396024)
- U 0126 inhibits the reaction [[sodium arsenite results in increased abundance of Arsenic] which results in decreased expression of CDH1 mRNA] (PMID 33396024)
- U 0126 inhibits the reaction [[sodium arsenite results in increased abundance of Arsenic] which results in decreased expression of CDH1 protein] (PMID 33396024)
- WZB117 inhibits the reaction [4,6-dimorpholino-N-(4-nitrophenyl)-1,3,5-triazin-2-amine promotes the reaction [sodium arsenite results in decreased expression of CDH1 protein]] (PMID 38977090)
- WZB117 inhibits the reaction [roxadustat promotes the reaction [sodium arsenite results in decreased expression of CDH1 protein]] (PMID 38977090)
- WZB117 inhibits the reaction [sodium arsenite results in decreased expression of CDH1 protein] (PMID 38977090)
- sodium arsenite deficiency promotes the reaction [sodium arsenite results in decreased expression of CDH12 mRNA] (PMID 28336213)
- 2-(4-morpholinyl)-8-phenyl-4H-1-benzopyran-4-one inhibits the reaction [[sodium arsenite results in increased abundance of Arsenic] which results in increased expression of CDH2 mRNA] (PMID 39818140)
- 2-(4-morpholinyl)-8-phenyl-4H-1-benzopyran-4-one inhibits the reaction [[sodium arsenite results in increased abundance of Arsenic] which results in increased expression of CDH2 protein] (PMID 39818140)
- HSF1 protein affects the reaction [sodium arsenite results in increased expression of CDH2 protein] (PMID 30309986)
- IL6 protein affects the reaction [[sodium arsenite results in increased abundance of arsenite] which results in increased expression of CDH2 protein] (PMID 24004609)
- MIR191 mRNA promotes the reaction [sodium arsenite results in increased expression of CDH2 protein] (PMID 29277653)
- S-Adenosylmethionine inhibits the reaction [sodium arsenite results in decreased expression of CDH2 protein] (PMID 37682722)
- sodium arsenite deficiency inhibits the reaction [sodium arsenite results in increased expression of CDH2 protein] (PMID 28336213)
- [sodium arsenite results in increased abundance of Arsenic] which results in increased expression of CDH2 mRNA (PMID 39818140)
- [sodium arsenite results in increased abundance of Arsenic] which results in increased expression of CDH2 protein (PMID 39818140)
- [sodium arsenite results in increased abundance of arsenite] which results in increased expression of CDH2 protein (PMID 24004609)
- [[sodium arsenite results in increased abundance of Arsenic] co-treated with [manganese chloride results in increased abundance of Manganese]] results in decreased expression of CDH24 mRNA (PMID 39836092)
- [sodium arsenite co-treated with monoisoamyl-2,3-dimercaptosuccinate] results in increased expression of CDH5 mRNA (PMID 19615344)
- sodium arsenite results in decreased expression of and affects the splicing of CDH5 mRNA (PMID 25879800)
- sodium arsenite results in decreased expression of and results in decreased phosphorylation of CDK1 protein (PMID 28586017)
- sodium arsenite results in increased expression of and results in increased phosphorylation of CDK1 protein (PMID 16614167)
- TP53 protein inhibits the reaction [sodium arsenite results in increased expression of and results in increased phosphorylation of CDK1 protein] (PMID 16614167)
- [[sodium arsenite results in increased abundance of Arsenic] co-treated with [manganese chloride results in increased abundance of Manganese]] results in decreased expression of CDK10 mRNA (PMID 39836092)
- [sodium arsenite results in increased abundance of Arsenic] which results in decreased expression of CDK10 mRNA (PMID 39836092)
- [sodium arsenite co-treated with Tretinoin] results in decreased expression of CDK11A protein (PMID 39571964)
- [sodium arsenite results in increased abundance of Arsenic] which results in increased expression of CDK11B mRNA (PMID 39836092)
- NFE2L2 protein affects the reaction [sodium arsenite results in increased expression of CDK2 protein] (PMID 33261869)
- NQO1 protein affects the reaction [sodium arsenite results in increased expression of CDK2 protein] (PMID 33261869)
- sodium arsenite inhibits the reaction [Estradiol results in decreased phosphorylation of CDK2 protein] (PMID 28880708)
- sodium arsenite results in decreased expression of and results in decreased activity of CDK2 protein (PMID 29039521)
- [[sodium arsenite results in increased abundance of Arsenic] co-treated with [manganese chloride results in increased abundance of Manganese]] results in decreased expression of CDK2 mRNA (PMID 39836092)
- [sodium arsenite results in increased abundance of Arsenic] which results in decreased expression of CDK2 mRNA (PMID 39836092)
- sodium arsenite results in increased phosphorylation of and results in increased activity of CDK2 protein (PMID 17545210)
- monoisoamyl-2,3-dimercaptosuccinate inhibits the reaction [sodium arsenite results in decreased expression of CDK20 mRNA] (PMID 19615344)
- [[sodium arsenite results in increased abundance of Arsenic] co-treated with [manganese chloride results in increased abundance of Manganese]] results in decreased expression of CDK2AP2 mRNA (PMID 39836092)
- 2-tert-butylhydroquinone inhibits the reaction [sodium arsenite results in decreased expression of CDK4 protein] (PMID 26878773)
- JUN protein promotes the reaction [sodium arsenite results in increased expression of CDK4 protein] (PMID 21726611)
- MAPK8 protein promotes the reaction [sodium arsenite results in increased expression of CDK4 protein] (PMID 21726611)
- [sodium arsenite co-treated with lead acetate] results in decreased expression of CDK4 protein (PMID 38072110)
- sodium arsenite promotes the reaction [CDK4 protein binds to CDKN1A protein] (PMID 29039521)
- sodium arsenite promotes the reaction [CDK4 protein binds to CDKN1B protein] (PMID 29039521)
- sodium arsenite results in decreased expression of and results in decreased activity of CDK4 protein (PMID 29039521)
- [sodium arsenite results in increased abundance of Arsenic] which results in decreased expression of CDK5 mRNA (PMID 39836092)
- [[sodium arsenite results in increased abundance of Arsenic] co-treated with [manganese chloride results in increased abundance of Manganese]] results in decreased expression of CDK5RAP3 mRNA (PMID 39836092)
- [sodium arsenite results in increased abundance of Arsenic] which results in decreased expression of CDK5RAP3 mRNA (PMID 39836092)
- sodium arsenite promotes the reaction [CDK6 protein binds to CDKN1A protein] (PMID 29039521)
- sodium arsenite results in decreased expression of and results in decreased activity of CDK6 protein (PMID 29039521)
- [[sodium arsenite results in increased abundance of Arsenic] co-treated with [manganese chloride results in increased abundance of Manganese]] results in increased expression of CDK6 mRNA (PMID 39836092)
- [sodium arsenite results in increased abundance of Arsenic] which results in increased expression of CDK6 mRNA (PMID 39836092)
- [[sodium arsenite results in increased abundance of Arsenic] co-treated with [manganese chloride results in increased abundance of Manganese]] results in decreased expression of CDKAL1 mRNA (PMID 39836092)
- [[sodium arsenite results in increased abundance of Arsenic] co-treated with [manganese chloride results in increased abundance of Manganese]] results in increased expression of CDKL5 mRNA (PMID 39836092)
- [sodium arsenite results in increased abundance of Arsenic] which results in increased expression of CDKL5 mRNA (PMID 39836092)
- Acetylcysteine inhibits the reaction [sodium arsenite results in increased expression of CDKN1A mRNA] (PMID 12208374)
- Calcitriol inhibits the reaction [[sodium arsenite results in increased abundance of Arsenic] which results in decreased expression of CDKN1A mRNA] (PMID 36504884)
- Calcitriol inhibits the reaction [[sodium arsenite results in increased abundance of Arsenic] which results in decreased expression of CDKN1A protein] (PMID 36504884)
- CDKN1A protein affects the susceptibility to sodium arsenite (PMID 20000476)
- EGFR mutant form inhibits the reaction [sodium arsenite results in increased expression of CDKN1A protein] (PMID 15734884)
- ELK1 mutant form inhibits the reaction [sodium arsenite results in increased expression of CDKN1A mRNA] (PMID 21642427)
- ERBB2 mutant form inhibits the reaction [sodium arsenite results in increased expression of CDKN1A protein] (PMID 15734884)
- GPX4 inhibits the reaction [sodium arsenite results in increased expression of CDKN1A mRNA] (PMID 12208374)
- Lapatinib inhibits the reaction [sodium arsenite results in increased expression of CDKN1A protein] (PMID 32890875)
- MAP2K1 mutant form inhibits the reaction [sodium arsenite results in increased expression of CDKN1A mRNA] (PMID 21642427)
- MAP2K4 mutant form inhibits the reaction [sodium arsenite results in increased expression of CDKN1A protein] (PMID 15734884)
- MAP2K7 mutant form inhibits the reaction [sodium arsenite results in increased expression of CDKN1A protein] (PMID 15734884)
- MAPK1 mutant form inhibits the reaction [sodium arsenite results in increased expression of CDKN1A mRNA] (PMID 21642427)
- RTKI cpd inhibits the reaction [sodium arsenite results in increased expression of CDKN1A protein] (PMID 15734884)
- SB 203580 inhibits the reaction [[sodium arsenite co-treated with Vitamin K 3] results in increased expression of CDKN1A protein] (PMID 19082730)
- SB 203580 inhibits the reaction [sodium arsenite results in increased expression of CDKN1A protein] (PMID 15734884)
- [sodium arsenite co-treated with Cadmium Chloride co-treated with chromic oxide co-treated with chromous chloride co-treated with lead acetate] results in decreased expression of CDKN1A mRNA (PMID 12634122)
- [sodium arsenite co-treated with monomethylarsonic acid co-treated with Cacodylic Acid] affects the expression of CDKN1A mRNA (PMID 23192986)
- [sodium arsenite co-treated with tetrandrine] affects the expression of CDKN1A protein (PMID 30123091)
- [sodium arsenite co-treated with Vitamin K 3] results in increased expression of CDKN1A protein (PMID 19082730)
- sodium arsenite promotes the reaction [ELK1 protein binds to CDKN1A promoter] (PMID 21642427)
- [sodium arsenite results in increased abundance of Arsenic] which results in decreased expression of CDKN1A mRNA (PMID 36504884)
- [sodium arsenite results in increased abundance of Arsenic] which results in decreased expression of CDKN1A protein (PMID 36504884)
- SQSTM1 protein promotes the reaction [sodium arsenite results in increased expression of CDKN1A mRNA] (PMID 28125038)
- tyrphostin AG825 inhibits the reaction [sodium arsenite results in increased expression of CDKN1A protein] (PMID 15734884)
- U 0126 inhibits the reaction [sodium arsenite results in increased expression of CDKN1A protein] (PMID 21642427)
- Lapatinib inhibits the reaction [sodium arsenite results in decreased expression of CDKN1B protein] (PMID 32890875)
- SB 203580 inhibits the reaction [[sodium arsenite co-treated with Vitamin K 3] results in increased expression of CDKN1B protein] (PMID 19082730)
- [sodium arsenite co-treated with tetrandrine] results in increased expression of CDKN1B protein (PMID 30123091)
- [sodium arsenite co-treated with Vitamin K 3] results in increased expression of CDKN1B protein (PMID 19082730)
- [sodium arsenite results in increased abundance of Arsenic] which results in decreased expression of CDKN1B mRNA (PMID 39836092)
- [sodium arsenite co-treated with Cadmium Chloride co-treated with chromic oxide co-treated with chromous chloride co-treated with lead acetate] results in increased expression of CDKN2A mRNA (PMID 12634122)
- [sodium arsenite results in increased abundance of arsenite] which results in decreased expression of CDKN2B mRNA (PMID 32076005)
- [[sodium arsenite results in increased abundance of Arsenic] co-treated with [manganese chloride results in increased abundance of Manganese]] results in decreased expression of CDKN2C mRNA (PMID 39836092)
- [sodium arsenite results in increased abundance of Arsenic] which results in decreased expression of CDKN2C mRNA (PMID 39836092)
- [[sodium arsenite results in increased abundance of Arsenic] co-treated with [manganese chloride results in increased abundance of Manganese]] results in decreased expression of CDON mRNA (PMID 39836092)
- [sodium arsenite results in increased abundance of Arsenic] which results in decreased expression of CDON mRNA (PMID 39836092)
- [sodium arsenite results in increased abundance of Arsenic] which results in increased expression of CDT1 mRNA (PMID 39836092)
- sodium arsenite results in decreased expression of and affects the splicing of CDY2B mRNA (PMID 25879800)
- [sodium arsenite results in increased abundance of Arsenic] which results in decreased expression of CDYL mRNA (PMID 39836092)
- sodium arsenite inhibits the reaction [[Dexamethasone co-treated with 1-Methyl-3-isobutylxanthine co-treated with INS protein] results in increased expression of CEBPA mRNA] (PMID 23152186)
- [sodium arsenite results in increased abundance of arsenite] which results in decreased expression of CEBPA mRNA (PMID 32076005)
- [[sodium arsenite results in increased abundance of Arsenic] co-treated with [manganese chloride results in increased abundance of Manganese]] results in increased expression of CEBPB mRNA (PMID 39836092)
- [sodium arsenite results in increased abundance of Arsenic] which results in increased expression of CEBPB mRNA (PMID 39836092)
- sodium arsenite results in increased expression of and affects the activity of CEBPB protein (PMID 14523996)
- [[sodium arsenite results in increased abundance of Arsenic] co-treated with [manganese chloride results in increased abundance of Manganese]] results in decreased expression of CENATAC mRNA (PMID 39836092)
- [sodium arsenite results in increased abundance of Arsenic] which results in decreased expression of CENATAC mRNA (PMID 39836092)
- [sodium arsenite results in increased abundance of Arsenic] which results in decreased expression of CENPC mRNA (PMID 39836092)
- [[sodium arsenite results in increased abundance of Arsenic] co-treated with [manganese chloride results in increased abundance of Manganese]] results in decreased expression of CENPF mRNA (PMID 39836092)
- [sodium arsenite results in increased abundance of Arsenic] which results in decreased expression of CENPF mRNA (PMID 39836092)
- [sodium arsenite results in increased abundance of Arsenic] which results in decreased expression of CENPK mRNA (PMID 39836092)
- [[sodium arsenite results in increased abundance of Arsenic] co-treated with [manganese chloride results in increased abundance of Manganese]] results in decreased expression of CENPM mRNA (PMID 39836092)
- [[sodium arsenite results in increased abundance of Arsenic] co-treated with [manganese chloride results in increased abundance of Manganese]] results in decreased expression of CEP135 mRNA (PMID 39836092)
- [sodium arsenite results in increased abundance of Arsenic] which results in decreased expression of CEP135 mRNA (PMID 39836092)
- [[sodium arsenite results in increased abundance of Arsenic] co-treated with [manganese chloride results in increased abundance of Manganese]] results in decreased expression of CEP19 mRNA (PMID 39836092)
- [sodium arsenite results in increased abundance of Arsenic] which results in decreased expression of CEP192 mRNA (PMID 39836092)
- [sodium arsenite results in increased abundance of Arsenic] which results in increased expression of CEP20 mRNA (PMID 39836092)
- [sodium arsenite results in increased abundance of Arsenic] which results in decreased expression of CEP250 mRNA (PMID 39836092)
- [[sodium arsenite results in increased abundance of Arsenic] co-treated with [manganese chloride results in increased abundance of Manganese]] results in decreased expression of CEP44 mRNA (PMID 39836092)
- [sodium arsenite results in increased abundance of Arsenic] which results in decreased expression of CEP44 mRNA (PMID 39836092)
- [[sodium arsenite results in increased abundance of Arsenic] co-treated with [manganese chloride results in increased abundance of Manganese]] results in decreased expression of CEP63 mRNA (PMID 39836092)
- [sodium arsenite results in increased abundance of Arsenic] which results in decreased expression of CEP63 mRNA (PMID 39836092)
- [[sodium arsenite results in increased abundance of Arsenic] co-treated with [manganese chloride results in increased abundance of Manganese]] results in decreased expression of CEP70 mRNA (PMID 39836092)
- [[sodium arsenite results in increased abundance of Arsenic] co-treated with [manganese chloride results in increased abundance of Manganese]] results in decreased expression of CEP78 mRNA (PMID 39836092)
- [sodium arsenite results in increased abundance of Arsenic] which results in decreased expression of CEP78 mRNA (PMID 39836092)
- [sodium arsenite results in increased abundance of Arsenic] which results in decreased expression of CEP85 mRNA (PMID 39836092)
- [sodium arsenite results in increased abundance of Arsenic] which results in decreased expression of CERK mRNA (PMID 39836092)
- [[sodium arsenite results in increased abundance of Arsenic] co-treated with [manganese chloride results in increased abundance of Manganese]] results in increased expression of CERS2 mRNA (PMID 39836092)
